Pathway figure: NAD+ metabolism, a therapeutic target for age-related metabolic disease
Paper: NAD+ metabolism, a therapeutic target for age-related metabolic disease. Laurent Mouchiroud, et al. Crit Rev Biochem Mol Biol. ;48(4):10.3109/10409238.2013.789479. PMC3858599, F5
Text mining of the figure suggests these Homo sapiens genes: ALDH7A1, PDE2A, PDE9A, PDE10A, PDE11A, PDE1A, PDE1B, PDE1C, PDE3A, PDE3B, PDE4A, PDE4B, PDE4C, PDE4D, PDE6A, PDE6B, PDE6C, PDE7A, PDE7B, PDE8A, PDE8B, CAMK2G, CAMKK2, PRKAA1, PRKAA2, PRKAB1, PRKAB2, PRKAG1, PRKAG2, PRKAG3, SIRT1, PPARGC1A

Caption: Resveratrol promotes mitochondrial biogenesis and functions through indirect AMPK and SIRT1 activation. First, compelling evidence suggests that the metabolic actions of resveratrol are based on its ability to act as a mitochondrial poison by inhibiting ATP synthase activity (1). The resulting energy stress will in turn activate AMPK, leading to the stimulation of SIRT1 by increasing NAD+ levels. SIRT1 will then activate downstream targets through deacetylation, ultimately leading to an improvement of mitochondrial function. Another potential explanation of how resveratrol acts is based on a recent report showing that resveratrol inhibits phosphodiesterase (PDE) 4 activity and induces cAMP signaling resulting in Ca2+ release and, ultimately the activation of the CamKKb-AMPK pathway (2).
